EC 2.4.1.150: N-acetyllactosaminide beta-1,6-N-acetylglucosaminyl-transferase (BRENDA) (part 2 of 2)
Reaction: UDP-N-acetyl-D-glucosamine + beta-D-galactosyl-(1->4)-N-acetyl-D-glucosaminyl-R = UDP + N-acetyl-beta-D-glucosaminyl-(1->6)-beta-D-galactosyl-(1->4)-N-acetyl-D-glucosaminyl-R

Expression:
- down-regulated (GCNT3 downregulation by shGCNT3 7, of several shRNAs targeting GCNT3 shGCNT3s, shGCNT3 7 has the best inhibitory capacity (protein and mRNA)); Homo sapiens [Fernandez 2018]
- down-regulated (in mouse pancreatic cancer tumors, GCNT3 upregulation (103fold) is correlated with increased expression of mucins (5 to 87fold). Pancreata from 6-week-old Kras mice treated with talniflumate for 1 week show a significant decrease in GCNT3 and mucin expression in PanIN lesions. Further, GCNT3 protein expression is significantly decreased in the pancreas of talniflumate-treated Kras mice compared with untreated control mouse pancreas. mRNA expression of GCNT3 is also observed to be lower in pancreatic tissues from talniflumate-treated mice); Mus musculus [Rao 2016]
- down-regulated (talniflumate alone and in combination with low-dose gefitinib reduces GCNT3 expression, leading to the disrupted production of mucins in vivo and in vitro, in silico molecular docking studies. Talniflumate binds to GCNT3 with a docking affinity of -8.3 kcal/mol and deeper in the pocket of GCNT3. GALB1,3GALNAC's best docking affinity is -7.51 kcal/mol, achieved closer to the surface of GCNT3); Homo sapiens [Rao 2016]
- up-regulated (modulation of GCNT3 expression in the presence of 5-fluorouracil (5FU) at 0.03 mM, a robust induction of GCNT3 expression is observed in SW family of non-resistant cells with a statistically significant 3.76fold increase in SW620 metastatic cells, while no such induction is observed in SW5FU cells or in HT-29 cell line, which has the highest levels of endogenous GCNT3); Homo sapiens [Fernandez 2018]

Localisation:
- membrane (type II transmembrane topology); Mus musculus, Homo sapiens [Chen 2000, Fukuda 2002]
- microsome (enzyme is concentrated in the microsome fraction); Sus scrofa [Sakamoto 1998]

Source tissue:
- high expression of C2GnT in granulocyte-monocyte cell lineage; Homo sapiens [Bierhuizen 1995]
- integrated transcriptomic and proteomic analyses reveal that GCNT3 is linked to cellular cycle, mitosis and proliferation. The non-invasive HT-29 cell line, that is isolated from a primary tumor, shows GCNT3 expression (mRNA and protein). By contrast, cells belonging to metastatic and invasive SW family, e.g. SW620 and SW5FU, do not exhibit measurable GCNT3 expression; Homo sapiens [Fernandez 2018]
- AGS cell an EBVnGC cell line; Homo sapiens [Liu 2020]
- BGC-823 cell an EBVnGC cell line; Homo sapiens [Liu 2020]
- brain (IGnT is highly expressed in adult cerebellum and the frontal lobe of adult brain, also expression in fetal brain); Homo sapiens [Fukuda 2002]
- breast cancer cell (GCNT2 is overexpressed in highly metastatic breast cancer cell lines. GCNT2 expression is also significantly correlated to the metastatic phenotype in breast tumor samples); Homo sapiens [Zhang 2011]
- BT-20 cell; Homo sapiens [Zhang 2011]
- BxPC-3 cell; Homo sapiens [Rao 2016]
- cerebellum (IGnT is highly expressed in adult cerebellum); Homo sapiens [Fukuda 2002]
- colon (IGnT is moderately expressed in adult colon); Homo sapiens [Fukuda 2002]
- colorectal cancer cell (GCNT3 gene expression is downregulated in colorectal cancer (CRC) samples in comparison to non-pathological colon tissue); Homo sapiens [Fernandez 2018]
- embryonic stem cell (native and knockout mutants, mutant cells exhibited a reduced capability in embryoglycan synthesis and adhere weakly to laminin-coated plates); Mus musculus [Muramatsu 2008]
- ES-D3 cell (D-3 embryonic stem cells moderately express IGnT A and B); Mus musculus [Chen 2000]
- esophageal squamous cell carcinoma cell (expression of GCNT2 is significantly higher in tumour tissues than in paratumour tissues, tissue microarray analysis); Homo sapiens [Peng 2019]
- F9 cell F9 embryonal carcinoma cells moderately express IGnT A and B; Mus musculus [Chen 2001]
- gastric cancer cell GCNT3 expression in Epstein-Barr virus (EBV)-associated gastric cancer cells and tissues is lower than in EBV-negative gastric cancer cells (EBVnGC) and tissues, and high expression is significantly associated with advanced tumor-lymph node metastasis. GCNT3 is closely related to the ERK signaling pathway and epithelial mesenchymal transition (EMT), regulating cell proliferation, migration, and invasion; Homo sapiens [Liu 2020]
- gastric mucosa (dIGnT); Sus scrofa [Fukuda 2002]
- GCNT3 is highly expressed in both NSCLC tissues and cell lines, and higher expression is significantly associated with advanced tumor lymph node metastasis (TNM) stage, positive lymph node metastasis, and poor overall survival. GCNT3 expression is associated with lymph node metastasis and age. But the expression level of GCNT3 is not correlated with gender, tumor location, differentiation grade, etc. Expression of GCNT3 is lower in EBVaGC cells and tissues than that in EBVnGC cells and tissues; Homo sapiens [Liu 2020]
- GT-38 cell an EBVaGC cell line; Homo sapiens [Liu 2020]
- GT-39 cell an EBVaGC cell line; Homo sapiens [Liu 2020]
- heart (IGnT is moderately expressed in adult heart); Homo sapiens [Fukuda 2002]
- HGC-27 cell an EBVnGC cell line; Homo sapiens [Liu 2020]
- HL-60 cell (C2GnT, promyelocytic leukaemia HL-60 cells); Homo sapiens [Bierhuizen 1995]
- HT-29 cell (high levels of endogenous GCNT3); Homo sapiens [Fernandez 2018]
- intestine (strong expression of IGnT A and B in adults); Mus musculus [Chen 2000]
- intestine strong expression of IGnT A and B in adults; Mus musculus [Chen 2001]
- kidney; Mus musculus [Fukuda 2002]
- kidney (IGnT expression in fetal kidney); Homo sapiens [Fukuda 2002]
- kidney (strong expression of IGnT A and B in adults); Mus musculus [Chen 2000]
- kidney strong expression of IGnT A and B in adults; Mus musculus [Chen 2001]
- liver; Mus musculus [Fukuda 2002]
- liver (cIGnT); Rattus norvegicus [Fukuda 2002]
- liver (strong expression of IGnT A and B in adults); Mus musculus [Chen 2000]
- liver strong expression of IGnT A and B in adults; Mus musculus [Chen 2001]
- lung (IGnT expression in fetal lung); Homo sapiens [Fukuda 2002]
- mammary gland (moderate expression of IGnT A and B); Mus musculus [Chen 2000]
- mammary gland moderate expression of IGnT A and B; Mus musculus [Chen 2001]
- marrow cell (C2GnT is highly expressed in); Homo sapiens [Bierhuizen 1995]
- MCF-7 cell; Homo sapiens [Zhang 2011]
- MDA-MB-231 cell; Homo sapiens [Zhang 2011]
- MDA-MB-361 cell; Homo sapiens [Zhang 2011]
- MDA-MB-435 cell; Homo sapiens [Zhang 2011]
- MiaPaCa-2 cell; Homo sapiens [Rao 2016]
- no expression of IGnT A and B in N2a cells; Mus musculus [Chen 2001]
- non-small cell lung cancer cell GCNT3 is highly expressed in both NSCLC tissues and cell lines; Homo sapiens [Liu 2020]
- Novikoff ascites tumor cell (strain N1S1-67); Rattus norvegicus [Van den Eijnden 1983]
- ovary cancer cell (EOC, GCNT3 expression is analyzed in a cohort of 56 EOC patients followed by a meta-analysis of more than one thousand patients); Homo sapiens [Fernandez 2018]
- P-19 cell (P-19 embryonal carcinoma cells moderately express IGnT A and B); Mus musculus [Chen 2000]
- PA-1 cell (IGnT, teratocarcinoma PA-1 cells); Homo sapiens [Bierhuizen 1995]
- PA-1 cell (cIGnT6, embryonal carcinoma cell line); Homo sapiens [Mattila 1998]
- PA-1 cell (tetracarcinoma cells, IGnT mainly acts as cIGnT, but can also act as dIGnT with 6-30% of the activity of cIGnT); Homo sapiens [Fukuda 2002]
- PANC-1 cell; Homo sapiens [Rao 2016]
- pancreas; Homo sapiens, Mus musculus [Rao 2016]
- pancreatic cancer cell (over 95% of human pancreatic cancers are associated with Kras mutations); Homo sapiens [Rao 2016]
- pancreatic cancer cell (pancreas tumor tissue transcriptome analysis); Mus musculus [Rao 2016]
- prostate gland (IGnT is highly expressed in adult prostata); Homo sapiens [Fukuda 2002]
- serum; Homo sapiens [Zielenski 1983]
- serum (from freshly drawn human blood of healthy donors); Homo sapiens [Leppänen 1991]
- SGC-7901 cell an EBVnGC cell line; Homo sapiens [Liu 2020]
- small intestine; Rattus norvegicus [Korekane 2003]
- small intestine (IGnT is moderately expressed in adult small intestine); Homo sapiens [Fukuda 2002]
- small intestine (cIGnT is the dominant form); Sus scrofa [Fukuda 2002]
- small intestine (highest enzyme activity per tissue protein); Sus scrofa [Sakamoto 1998]
- SNU-719 cell an EBVaGC cell line; Homo sapiens [Liu 2020]
- submaxillary gland (moderate expression of IGnT A and B); Mus musculus [Chen 2000]
- submaxillary gland moderate expression of IGnT A and B; Mus musculus [Chen 2001]
- T-lymphocyte (C2GnT is highly expressed in activated T lymphocytes); Homo sapiens [Bierhuizen 1995]

Post-translational modification:
- glycoprotein (recombinant enzyme, expressed in SF9 insect cells as fusion protein with glutathione S-transferase has 5 potential N-glycosylation sites); Homo sapiens [Mattila 1998]

Variants:
- CRISPR-mediated knockout of GCNT3 in pancreatic cancer cells; Homo sapiens [Rao 2016]
- CRISPR-mediated knockout of GCNT3 in pancreatic cancer cells. A significant increase in pancreas weight is observed in Kras mice compared with wild-type mice. Only 6% of the pancreata from Kras mice are free from PanIN lesions and PDAC, whereas 100% of pancreata are normal in wild-type mice; Mus musculus [Rao 2016]
- GCNT3 downregulation by shGCNT3 7. GCNT3 overexpression reduces 5-fluorouracil resistance in colorectal cancer (CRC) cells. GCNT3 overexpression reduces proliferation, invasion and changes metabolic capacities of CRC cells. Genomic analysis of GCNT3 overexpression, overview; Homo sapiens [Fernandez 2018]
- A169T (naturally occuring mutation in the GCNT2 gene causing blood group I and cataract formation phenotype); Homo sapiens [Cheong 2017]
- G310D (naturally occuring mutation in the GCNT2 gene causing blood group I and cataract formation phenotype); Homo sapiens [Cheong 2017]
- G334R (naturally occuring mutation in the GCNT2 gene causing blood group I and cataract formation phenotype); Homo sapiens [Cheong 2017]
- G348E (naturally occuring mutation in the GCNT2 gene causing blood group I and cataract formation phenotype); Homo sapiens [Cheong 2017]
- knockdown of GCNT3 using GCNT3-specific small interfering RNAs: siGCNT3-1 (GCUACUGCGAGCUGUGUAUTT), and siGCNT3-2 (GCUCAGUGCCGUGGAAAUATT). Reduction of the expression of endogenous GCNT3 by siRNA transfection in SGC7901 and BGC823 cells. Epstein-Barr virus (EBV) miRNA miR-BART1-5p specifically targets GCNT3. miR-BART1-5p suppresses GCNT3 expression, cell proliferation, and migration in EBVnGC, and the MiR-BART1-5p inhibitor increases GCNT3 expression, cell proliferation, and migration in transfected GT39 and GT38 cells. NF-kappaB can activate the expression of multiple miR-BARTs, including miR-BART1-5p; Homo sapiens [Liu 2020]
- mutation experiments at the GT boxes of the promoters of IGnT A and B genes; Mus musculus [Chen 2001]
- N388R (homozygous frameshift mutation c.1163_1166delATCA, p.(Asn388Argfs*20) is the cause of congenital cataract in two affected siblings, pleiotropic effect of the mutation causing congenital cataract and adult I blood group phenotype, overview); Homo sapiens [Cheong 2017]
- R226Q (naturally occuring mutation in the GCNT2 gene causing blood group I and cataract formation phenotype); Homo sapiens [Cheong 2017]
- R383H (naturally occuring mutation in the GCNT2 gene causing blood group I and cataract formation phenotype); Homo sapiens [Cheong 2017]
- W326stop (naturally occuring mutation in the GCNT2 gene causing blood group I and cataract formation phenotype); Homo sapiens [Cheong 2017]

Subunits:
- x * 67000-74000, glycosylated protein fused to glutathione S-transferase, size heterogenicity is at least partially due to differences in N-glycosylation, SDS-PAGE; Homo sapiens [Mattila 1998]
- x * 76000, SDS-PAGE under nonreducing conditions; Sus scrofa [Sakamoto 1998]
- monomer (cristallographic analysis); Solanum tuberosum [Bennett 2002]

Molecular weight:
- 76000 Da (x * 76000, SDS-PAGE under nonreducing conditions); Sus scrofa [Sakamoto 1998]

pH optimum:
- 6.5-8; Rattus norvegicus [Van den Eijnden 1983]
- 6.8-7.8 (broad); Homo sapiens [Zielenski 1983]
- 7; Sus scrofa [Sakamoto 1998]

Temperature optimum:
- 37 °C (assay at); Rattus norvegicus, Homo sapiens, Mus musculus, Sus scrofa [Van den Eijnden 1983, Leppänen 1991, Zielenski 1983, Chen 2000, Sakamoto 1998]

Stability:
- bovine serum albumin, 2 mg/ml, preserves enzyme activity at 37°C, especially the highly purified enzyme fraction; Sus scrofa [Sakamoto 1998]

Storage:
- -20°C, recombinant enzyme, a few days, stable; Homo sapiens [Mattila 1998]

Cloning:
- 2 isoforms IGnT A and IGnT B are produced by alternative splicing of the IGnT gene, the C-terminal 1/4 of IGnT B is identical to that of IGnT A; Mus musculus [Chen 2001, Chen 2000]
- C2GnT and IGnT cDNAs are cloned and sequenced, genes are both localized on chromosome 9, band q2l, genomic structures; Homo sapiens [Bierhuizen 1995]
- cDNA encoding IGnT is cloned from PA-1 cells, 400-amino acids protein; Homo sapiens [Fukuda 2002]
- cDNA inserted into a mammalian expression vector, pSVK3 and overexpressed in COS-1 cells; Rattus norvegicus [Korekane 2003]
- cotransfection and expression of Epstein-Barr virus (EBV) miRNA miR-BART1-5p and GCNT3 in HEK-293T and SGC7901 cells; Homo sapiens [Liu 2020]
- expression of each isoform is controlled by a different promoter, characterization of the promoters: GT boxes play crucial roles in transcriptional regulation of the genes; Mus musculus [Chen 2001]
- gene GCNT2, genotyping; Homo sapiens [Cheong 2017]
- gene GCNT3, genotyping; Mus musculus [Rao 2016]
- gene GCNT3, recombinant overexpression in SW620 and SW5FU cell lines, genomic analysis of GCNT3 overexpression, quantitative RT-PCR enzyme expression analysis, genomic and proteomic landscapes of GCNT3 are linked to cell cycle and response to drug pathways. GCNT3 overexpression does not significantly change cell growth in Caov3 cells, VEGFA expression is downregulated in GCNT3 Caov3 cells; Homo sapiens [Fernandez 2018]
- IGnT A is cloned; Mus musculus [Chen 2001, Chen 2000]
- IGnT B is cloned from mouse liver cDNA, nucleotide and amino acid sequence, exon organization of the IGnT gene, expression of IGnT A and B in COS-7 and CHO cells; Mus musculus [Chen 2000]
- IGnT6 is cloned, sequenced and cDNA encoding cIGnT6 in PA-1 cells is expressed in SF9 insect cells as protein fused to glutathione S-transferase; Homo sapiens [Mattila 1998]

Purification:
- 210000fold, cIGnT6; Sus scrofa [Sakamoto 1998]
- cIGnT, purified from PA-1 cells; Homo sapiens [Fukuda 2002]
- purification of recombinant enzyme, expressed in SF9 insect cells as protein fused to glutathione S-transferase; Homo sapiens [Mattila 1998]

Application:
- diagnostics (GCNT2 is a regulator of epithelial-mesenchymal transition (EMT) and a candidate prognostic indicator of outcome in esophageal squamous cell carcinoma (ESCC) patients); Homo sapiens [Peng 2019]
- diagnostics (GCNT3 might be an essential glycosylation-related molecule in colorectal cancer and epithelial ovarian cancer progression, with potential interest as a predictive biomarker of response to chemotherapy. GCNT3 high-expressing Stage III-IV EOC patients have better response to conventional treatment and clinical outcome. Clinical relevance of GCNT3 expression in epithelial ovarian cancer (EOC), role of GCNT3 as a biomarker for cancer patients, overview); Homo sapiens [Fernandez 2018]
- medicine (GCNT2 is overexpressed in highly metastatic breast cancer and its expression correlates with adverse pathologic phenotypes. Blocking TGF-beta/GCNT2 signaling is a promising approach for targeting metastatic breast cancer); Homo sapiens [Zhang 2011]
- pharmacology (targeting mucin biosynthesis through GCNT3 may improve drug responsiveness); Homo sapiens [Rao 2016]
- synthesis (cIGnT6 transfers multiple GlcNAc branches to long linear polylactosamines, a prerequisite for improving enzyme-assisted in vitro synthesis of a type of multivalent sialyl Lewis x glycans that are high affinity inhibitors of lymphocyte L-selectin, enzyme allows general polylactosamine synthesis); Homo sapiens [Mattila 1998]

Names used:
- C2GnT forms the core 2 O-glycan branch, IGnT forms the I antigen, both are members of a beta-1,6-N-acetylglucosaminyltransferase gene family; Homo sapiens [Bierhuizen 1995]
- cf. EC 2.4.1.102 and 2.4.1.148; Homo sapiens, Mus musculus [Rao 2016]
- see also EC 2.4.1.102; Homo sapiens [Fernandez 2018]
- 2beta-1,6-acetylglucosaminyltransferase; Homo sapiens [Liu 2020]
- C2/4GnT; Homo sapiens [Liu 2020]
- C24GNT; Homo sapiens [Liu 2020]
- C2GnT; Homo sapiens [Bierhuizen 1995]
- C2GnT2; Mus musculus, Homo sapiens [Stone 2009, Liu 2020]
- C2GNTM; Homo sapiens [Liu 2020]
- core 2 beta-1,6-N-acetylglucosaminyltransferase; Homo sapiens, Mus musculus [Rao 2016]
- core 2beta-1,6-acetylglucosaminyltransferase; Homo sapiens [Liu 2020]
- dIHnT; Rattus norvegicus [Korekane 2003]
- distally acting I-branching beta1,6-N-acetylglucosaminyltransferase; Rattus norvegicus [Korekane 2003]
- GCNT2; Gallus gallus, Mus musculus, Homo sapiens, Rattus norvegicus, Canis lupus familiaris, Macaca mulatta, Pan troglodytes, Monodelphis domestica, Xenopus tropicalis, Danio rerio [Li 2007, Zhang 2011, Peng 2019, Cheong 2017]
- Gcnt2 gene product; Gallus gallus, Mus musculus, Homo sapiens, Rattus norvegicus, Canis lupus familiaris, Macaca mulatta, Pan troglodytes, Monodelphis domestica, Xenopus tropicalis [Li 2007]
- Gcnt2 gene product (gene contains one variable exon and two constant exons); Danio rerio [Li 2007]
- gcnt3; Mus musculus, Homo sapiens [Stone 2009, Rao 2016, Fernandez 2018, Liu 2020]
- glucosaminyl (N-acetyl) transferase 2; Homo sapiens [Zhang 2011]
- GNTM; Homo sapiens [Liu 2020]
- I beta1,6-N-acetylglucosaminyltransferase; Mus musculus [Muramatsu 2008]
- I-branching beta-1,6-N-acetylglucosaminyl transferase 2; Homo sapiens [Zhang 2011]
- I-branching beta-1,6-N-acetylglucosaminyltransferase; Gallus gallus, Mus musculus, Homo sapiens, Rattus norvegicus, Canis lupus familiaris, Macaca mulatta, Danio rerio, Pan troglodytes, Monodelphis domestica, Xenopus tropicalis [Li 2007]
- I-branching enzyme; Homo sapiens [Zhang 2011]
- I-branching N-acetylglucosaminyltransferase; Homo sapiens [Peng 2019]
- IGnT; Gallus gallus, Mus musculus, Homo sapiens, Rattus norvegicus, Canis lupus familiaris, Macaca mulatta, Danio rerio, Pan troglodytes, Monodelphis domestica, Xenopus tropicalis [Li 2007, Muramatsu 2008]
- More see also EC 2.4.1.102; Homo sapiens [Liu 2020]

References:
[Van den Eijnden 1983] Van den Eijnden, D.H.; Winterwerp, H.; Smeeman, P.; Schiphorst, W.E.C.M. Novikoff ascites tumor cells contain N-acetyllactosaminide beta 1-3 and beta 1-6 N-acetylglucosaminyltransferase activity (1983), J. Biol. Chem., 258, 3435-3437.
[Leppänen 1991] Leppänen, A.; Penttilä, L.; Niemelä, R.; Helin, J.; Seppo, A.; Lusa, S.; Renkonen, O. Human serum contains a novel beta 1,6-N-acetylglucosaminyltransferase activity that is involved in midchain branching of oligo (N-acetyllactosaminoglycans) (1991), Biochemistry, 30, 9287-9296.
[Zielenski 1983] Zielenski, J.; Koscielak, J. The occurrence of two novel N-acetylglucosaminyltransferase activities in human serum (1983), FEBS Lett., 158, 164-168.
[Chen 2001] Chen, G.Y.; Kurosawa, N.; Muramatsu, T. Functional analysis of promoter activity of murine beta-1,6-N-acetylglucosaminyltransferase (2001), Gene, 275, 253-259.
[Chen 2000] Chen, G.Y.; Kurosawa, N.; Muramatsu, T. A novel variant form of murine beta-1,6-N-acetylglucosaminyltransferase forming branches in poly-N-acetyllactosamines (2000), Glycobiology, 10, 1001-1011.
[Bierhuizen 1995] Bierhuizen, M.F.A.; Maemura, K.; Kudo, S.; Fukuda, M. Genomic organization of core 2 and I branching beta-1,6-N-acetylglucosaminyltransferases. Implication for evolution of the beta-1,6-N-acetylglucosaminyltransferase gene family (1995), Glycobiology, 5, 417-425.
[Mattila 1998] Mattila, P.; Salminen, H.; Hirvas, L.; Niittymäki, J.; Salo, H.; Niemelä, R.; Fukuda, M.; Renkonen, O.; Renkonen, R. The centrally acting beta1,6N-acetylglucosaminyltransferase (GlcNAc to Gal). Functional expression, purification, and acceptor specificity of a human enzyme involved in midchain branching of linear poly-N-acetyllactosamines (1998), J. Biol. Chem., 273, 27633-27639.
[Sakamoto 1998] Sakamoto, Y.; Taguchi, T.; Tano, Y.; Ogawa, T.; Leppänen, A.; Kinnunen, M.; Aitio, O.; Parmanne, P.; Renkonen, O.; Taniguchi, N. Purification and characterization of UDP-GlcNAc:Galb1-4-GlcNAcb1-3*Galb1-4Glc(NAc)-R(GlcNAc to *Gal) beta1,6N-acetylglucosaminyltransferase from hog small intestine (1998), J. Biol. Chem., 273, 27625-27632.
[Fukuda 2002] Fukuda, M. beta6-N-acetylglucosaminyltransferase (IGnT) (2002), Handbook of Glycosyltransferases and Related Genes, 2002, 125-132.
[Bennett 2002] Bennett, E.M.; Ekstrom, J.L.; Pegg, A.E.; Ealick, S.E. Monomeric S-adenosylmethionine decarboxylase from plants provides an alternative to putrescine stimulation (2002), Biochemistry, 41, 14509-14517.
[Korekane 2003] Korekane, H.; Taguchi, T.; Sakamoto, Y.; Honke, K.; Dohmae, N.; Salminen, H.; Toivonen, S.; Helin, J.; Takio, K.; Renkonen, O.; Taniguchi, N. Purification and cDNA cloning of UDP-GlcNAc:GlcNAcbeta1-3Galbeta1-4Glc(NAc)-R [GlcNAc to Gal] beta1,6N-acetylglucosaminyltransferase from rat small intestine: A major carrier of dIGnT activity in rat small intestine (2003), Glycobiology, 13, 387-400.
[Li 2007] Li, C.; Wu, Q. Adaptive evolution of multiple-variable exons and structural diversity of drug-metabolizing enzymes (2007), BMC Evol. Biol., 7, 69.
[Muramatsu 2008] Muramatsu, H.; Kusano, T.; Sato, M.; Oda, Y.; Kobori, K.; Muramatsu, T. Embryonic stem cells deficient in I beta1,6-N-acetylglucosaminyltransferase exhibit reduced expression of embryoglycan and the loss of a Lewis X antigen, 4C9 (2008), Glycobiology, 18, 242-249.
[Stone 2009] Stone, E.L.; Ismail, M.N.; Lee, S.H.; Luu, Y.; Ramirez, K.; Haslam, S.M.; Ho, S.B.; Dell, A.; Fukuda, M.; Marth, J.D. Glycosyltransferase function in core 2-type protein O glycosylation (2009), Mol. Cell. Biol., 29, 3770-3782.
[Zhang 2011] Zhang, H.; Meng, F.; Wu, S.; Kreike, B.; Sethi, S.; Chen, W.; Miller, F.R.; Wu, G. Engagement of I-branching beta-1,6-N-acetylglucosaminyltransferase 2 in breast cancer metastasis and TGF-beta signaling (2011), Cancer Res., 71, 4846-4856 .
[Rao 2016] Rao, C.V.; Janakiram, N.B.; Madka, V.; Kumar, G.; Scott, E.J.; Pathuri, G.; Bryant, T.; Kutche, H.; Zhang, Y.; Biddick, L.; Gali, H.; Zhao, Y.D.; Lightfoot, S.; Mohammed, A. Small-molecule inhibition of GCNT3 disrupts mucin biosynthesis and malignant cellular behaviors in pancreatic cancer (2016), Cancer Res., 76, 1965-1974 .
[Peng 2019] Peng, F.; He, Q.; Cheng, C.; Pan, J. GCNT2 induces epithelial-mesenchymal transition and promotes migration and invasion in esophageal squamous cell carcinoma cells (2019), Cell Biochem. Funct., 37, 42-51 .
[Cheong 2017] Cheong, S.S.; Hull, S.; Jones, B.; Chana, R.; Thornton, N.; Plagnol, V.; Moore, A.T.; Hardcastle, A.J. Pleiotropic effect of a novel mutation in GCNT2 causing congenital cataract and a rare adult i blood group phenotype (2017), Hum. Genome Var., 4, 17004 .
[Fernandez 2018] Fernandez, L.P.; Sanchez-Martinez, R.; Vargas, T.; Herranz, J.; Martin-Hernandez, R.; Mendiola, M.; Hardisson, D.; Reglero, G.; Feliu, J.; Redondo, A.; Ramirez de Molina, A. The role of glycosyltransferase enzyme GCNT3 in colon and ovarian cancer prognosis and chemoresistance (2018), Sci. Rep., 8, 8485 .
[Liu 2020] Liu, J.; Zhang, Y.; Liu, W.; Zhang, Q.; Xiao, H.; Song, H.; Luo, B. MiR-BART1-5p targets core 2beta-1,6-acetylglucosaminyltransferase GCNT3 to inhibit cell proliferation and migration in EBV-associated gastric cancer (2020), Virology, 541, 63-74 .